Organism: Bos taurus
Type: enzyme
General function: Involved in signal transducer activity
Specific function: Guanine nucleotide-binding proteins (G proteins) are involved as a modulator or transducer in various transmembrane signaling systems. The beta and gamma chains are required for the GTPase activity, for replacement of GDP by GTP, and for G protein-effector interaction.

## Associated metabolites
Guanine

Protein: Guanine nucleotide-binding protein G(I)/G(S)/G(O) subunit gamma-11 (gene GNG11, UniProt Q5E9F0, BMDBP02185)